Homovanillic Acid
Rattus norvegicus, Comparative Toxicogenomics Database, MeSH D006719

Interactions in context:
- [Tolcapone results in decreased activity of COMT protein] which results in decreased abundance of Homovanillic Acid (PMID 15190105, 16012872)
- [Selegiline results in decreased activity of MAOB protein] which results in decreased abundance of Homovanillic Acid (PMID 16012872)
- [beta-funaltrexamine binds to and results in decreased activity of OPRM1 protein] inhibits the reaction [Morphine results in increased abundance of Homovanillic Acid] (PMID 8884884)
- Homovanillic Acid inhibits the reaction [SLC22A8 protein results in increased uptake of estrone sulfate] (PMID 10224140)

Effects on cell and tissue processes:
- [Genistein affects carboxylic acid metabolic process] which results in decreased abundance of Homovanillic Acid, in Plasma (PMID 39954026)
- [Indomethacin affects carboxylic acid metabolic process] which results in increased abundance of Homovanillic Acid, in Plasma (PMID 38701902)
- [Paraquat affects carboxylic acid metabolic process] which results in decreased abundance of Homovanillic Acid, in Corpus Striatum (PMID 32060784)
- Paraquat promotes the reaction [[Zinc affects carboxylic acid metabolic process] which results in decreased abundance of Homovanillic Acid], in Corpus Striatum (PMID 32060784)
- [Zinc affects carboxylic acid metabolic process] which results in decreased abundance of Homovanillic Acid, in Corpus Striatum (PMID 32060784)
- Zinc promotes the reaction [[Paraquat affects carboxylic acid metabolic process] which results in decreased abundance of Homovanillic Acid], in Corpus Striatum (PMID 32060784)
- [2,4,5,2',4',5'-hexachlorobiphenyl results in increased dopamine catabolic process] which results in increased abundance of Homovanillic Acid, in Brain (PMID 26215117)
- [2-amino-1-methyl-6-phenylimidazo(4,5-b)pyridine results in decreased dopamine catabolic process] which results in decreased abundance of Homovanillic Acid, in Corpus Striatum (PMID 29378243)
- [amitraz results in decreased dopamine catabolic process] which results in decreased abundance of Homovanillic Acid, in Prefrontal Cortex (PMID 28463726)
- [amitraz results in decreased dopamine catabolic process] which results in decreased abundance of Homovanillic Acid, in Corpus Striatum (PMID 28463726)
- [amitraz results in decreased dopamine catabolic process] which results in decreased abundance of Homovanillic Acid, in Hippocampus (PMID 28463726)
- Tamoxifen inhibits the reaction [[amitraz results in decreased dopamine catabolic process] which results in decreased abundance of Homovanillic Acid], in Prefrontal Cortex (PMID 28463726)
- Tamoxifen inhibits the reaction [[amitraz results in decreased dopamine catabolic process] which results in decreased abundance of Homovanillic Acid], in Corpus Striatum (PMID 28463726)
- Tamoxifen inhibits the reaction [[amitraz results in decreased dopamine catabolic process] which results in decreased abundance of Homovanillic Acid], in Hippocampus (PMID 28463726)
- [Tamoxifen results in increased dopamine catabolic process] which results in increased abundance of Homovanillic Acid, in Prefrontal Cortex (PMID 28463726)
- [Tamoxifen results in increased dopamine catabolic process] which results in increased abundance of Homovanillic Acid, in Corpus Striatum (PMID 28463726)
- [Tamoxifen results in increased dopamine catabolic process] which results in increased abundance of Homovanillic Acid, in Hippocampus (PMID 28463726)
- [Air Pollutants, Occupational results in increased dopamine metabolic process] which results in decreased abundance of Homovanillic Acid, in Olfactory Bulb (PMID 33141058)
- cerebrolysin inhibits the reaction [[Reserpine affects dopamine metabolic process] which results in increased abundance of Homovanillic Acid], in Cerebral Cortex (PMID 33279466)
- cerebrolysin inhibits the reaction [[Reserpine affects dopamine metabolic process] which results in increased abundance of Homovanillic Acid], in Hippocampus (PMID 33279466)
- [[cyhalothrin affects dopamine metabolic process] which results in decreased abundance of Dopamine metabolite] which results in decreased abundance of Homovanillic Acid, in Corpus Striatum (PMID 36126889)
- [[cyhalothrin affects dopamine metabolic process] which results in decreased abundance of Dopamine metabolite] which results in decreased abundance of Homovanillic Acid, in Hippocampus (PMID 36126889)
- [[cyhalothrin affects dopamine metabolic process] which results in decreased abundance of Dopamine metabolite] which results in decreased abundance of Homovanillic Acid, in Prefrontal Cortex (PMID 36126889)
- [[cyhalothrin affects dopamine metabolic process] which results in decreased abundance of Dopamine metabolite] which results in decreased abundance of Homovanillic Acid, in Hypothalamus (PMID 36126889)
- [[cyhalothrin affects dopamine metabolic process] which results in decreased abundance of Dopamine metabolite] which results in decreased abundance of Homovanillic Acid, in Mesencephalon (PMID 36126889)
- Fluoxetine inhibits the reaction [[Reserpine affects dopamine metabolic process] which results in increased abundance of Homovanillic Acid], in Cerebral Cortex (PMID 33279466)
- Fluoxetine inhibits the reaction [[Reserpine affects dopamine metabolic process] which results in increased abundance of Homovanillic Acid], in Hippocampus (PMID 33279466)
- [Nicardipine affects dopamine metabolic process] which results in increased secretion of Homovanillic Acid, in Corpus Striatum (PMID 36427774)
- [[omega-Conotoxin GVIA co-treated with phosphinothricin] affects dopamine metabolic process] which results in increased secretion of Homovanillic Acid, in Corpus Striatum (PMID 36427774)
- [omega-conotoxin-MVIIC affects dopamine metabolic process] which results in decreased secretion of Homovanillic Acid, in Corpus Striatum (PMID 36427774)
- [[omega-conotoxin-MVIIC co-treated with phosphinothricin] affects dopamine metabolic process] which results in increased secretion of Homovanillic Acid, in Corpus Striatum (PMID 36427774)
- [phosphinothricin affects dopamine metabolic process] which results in increased secretion of Homovanillic Acid, in Corpus Striatum (PMID 36427774)
- [Reserpine affects dopamine metabolic process] which results in increased abundance of Homovanillic Acid, in Cerebral Cortex (PMID 33279466)
- [Reserpine affects dopamine metabolic process] which results in increased abundance of Homovanillic Acid, in Hippocampus (PMID 33279466)
- [sodium arsenite results in increased dopamine metabolic process] which results in increased abundance of Homovanillic Acid, in Corpus Striatum (PMID 30051311)
